Curated chemical-gene interactions, Comparative Toxicogenomics Database
Organism: Homo sapiens

The compound results in increased expression of protein:
- BCL2, BID, CASP8 (PMID 26295969)

The compound results in increased expression of mRNA:
- BID, FADD (PMID 26295969)

Effects on cell and tissue processes:
- the compound results in increased apoptotic process, in HeLa Cells (PMID 26295969)
- the compound promotes the reaction [Doxorubicin results in decreased cellular metabolic process], in MCF-7 Cells (PMID 26701723)
- the compound promotes the reaction [Paclitaxel results in decreased cellular metabolic process], in MCF-7 Cells (PMID 26701723)
- the compound results in decreased cellular metabolic process, in MCF-7 Cells (PMID 26701723)
- the compound results in decreased cellular metabolic process, in HeLa Cells (PMID 26295969)
- the compound results in decreased cellular metabolic process, in HaCaT Cells (PMID 26295969)
- [the compound results in increased susceptibility to Doxorubicin] which results in decreased cellular metabolic process, in MCF-7 Cells (PMID 26701723)
- [the compound results in increased susceptibility to Paclitaxel] which results in decreased cellular metabolic process, in MCF-7 Cells (PMID 26701723)
- the compound results in increased cellular response to DNA damage stimulus, in HeLa Cells (PMID 26295969)
- the compound affects regulation of mitochondrial membrane potential, in HeLa Cells, Mitochondrial Membranes (PMID 26295969)

Compound: polyphyllin VII (MeSH C585643)
